Regulator: fluoxetine
Type: chemical
Organism: Homo sapiens
Identifier: CHEBI:5118

Targets:
- fluoxetine (chemical) down-regulates the activity of SLC6A4 by chemical inhibition. PMID 9537821